SNR4 (SGD:S000006493)
GO-CAM causal activity model. Organism: Saccharomyces cerevisiae S288C.

Annotated activities:
- SNR4 has RNA binding [PMID 3327689]
- SNR4 acts in rRNA acetylation [PMID 28542199]
- SNR4 has rRNA primary transcript binding; input RDN37-1 [PMID 3327689]
- SNR4 has rRNA primary transcript binding; input RDN37-2 [PMID 3327689]
- SNR4 has small ribosomal subunit rRNA binding [PMID 28542199]
Other statements:
- SNR4 (located in nucleolus) [PMID 3327689]
- SNR4 (part of box C/D methylation guide snoRNP complex) [PMID 10094313]